Reactions and enzymes of one metabolic pathway
1. dioxygen + reduced cytochrome c6 + H+ = H+ + oxidized cytochrome c6 + H2O
   enzyme: cytochrome-c oxidase (EC 7.1.1.9) [Homo sapiens MT-CO1, MT-CO2, MT-CO3; Mus musculus Mtco1, Mt-co2, mt-Co3; Saccharomyces cerevisiae S288C COX1, COX2, COX3; Arabidopsis thaliana COX1, COX2, COX3; Bacillus subtilis subsp. subtilis str. 168 ctaD, ctaC, ctaE, ctaF]
   note: natural substrates, generic, protein
   ids: MetaCyc RXN-21237
2. succinate + plastoquinone = fumarate + plastoquinol
   enzyme: succinate dehydrogenase (EC 1.3.5.1) [Homo sapiens SDHA, SDHB; Mus musculus Sdha, Sdhb; Saccharomyces cerevisiae S288C SDH1, SDH2, YJL045W; Escherichia coli K-12 frdA, frdB, sdhA, sdhB; Arabidopsis thaliana SDH1-1, SDH1-2, SDH2-1, SDH2-2, SDH2-3; Bacillus subtilis subsp. subtilis str. 168 sdhA, sdhB]
   note: natural substrates
   ids: MetaCyc RXN1YI0-14
3. oxidized cytochrome c6 + plastoquinol + H+ = H+ + reduced cytochrome c6 + plastoquinone
   enzyme: plastoquinol-plastocyanin reductase (EC 7.1.1.6) [Arabidopsis thaliana petC]
   note: natural substrates, generic, protein
   ids: MetaCyc RXN1YI0-20
Gene names in square brackets are Swiss-Prot proteins with that EC number.

Pathway: succinate to chytochrome c oxidase via cytochrome c6 (MetaCyc pathway; reactions matched in BKMS-react)